Type: protein
Organism: Homo sapiens

Targets:
[this protein] up-regulates the activity of MAP2K1 by phosphorylation at Ser218, Ser222. PMID 23319808
[this protein] down-regulates the activity of CHUK by phosphorylation. PMID 26859459

Regulator: MAP3K21
Identifier: Q5TCX8
Protein name: Mitogen-activated protein kinase kinase kinase 21